Relations of Homo sapiens KRTAP4-7 in Comparative Toxicogenomics Database, through Pathway Commons

KRTAP4-7 is affected by Polystyrenes [PMID 25102311]; aflatoxin B1 [PMID 27153756]; formaldehyde [PMID 27905399]; hydralazine [PMID 17183730]; paracetamol [PMID 26690555]; potassium chromate [PMID 22714537]; valproic acid [PMID 17183730].